Transferred to 1.10.5.1
EC 1.10.99.2
Class: Oxidoreductases > Acting on diphenols and related substances as donors > With unknown physiological acceptors

Comment
  Transferred entry: ribosyldihydronicotinamide dehydrogenase (quinone). Now classified as EC 1.10.5.1, ribosyldihydronicotinamide dehydrogenase (quinone).

History
  EC 1.10.99.2 created 2005, deleted 2014
